lead nitrate
Sparus aurata, Comparative Toxicogenomics Database, MeSH C017461

Lead nitrate results in increased expression of mRNA:
- BAX, HSP70, PRDX1, SOD1 (PMID 26976014)
- ABCB1 (PMID 30041384)

Lead nitrate results in decreased expression of mRNA:
- CAPN1 (PMID 26976014)
- IL1B (PMID 27041665)

Lead nitrate affects the expression of mRNA:
- ABCC5 (PMID 30041384)

Effects on cell and tissue processes:
- lead nitrate results in increased positive regulation of apoptotic process, in Leukocytes (PMID 26409624)
- lead nitrate results in increased positive regulation of cell death, in Leukocytes, Cells, Cultured (PMID 27041665)
- lead nitrate results in increased positive regulation of cell death, in Erythrocytes, Cells, Cultured (PMID 26976014)
- lead nitrate results in increased positive regulation of phagocytosis, in Leukocytes (PMID 26409624)
- lead nitrate results in increased positive regulation of respiratory burst, in Leukocytes (PMID 26409624)
